HrcA regulon
Chromobacterium violaceum ATCC 12472, RegPrecise 3

Biological process: Heat shock response
Effector: Heat shock
Regulator family: HrcA
Regulator locus tag: CV1608
Regulog: HrcA - Various betaproteobacteria
Regulator type: Transcription factor
Regulation mode: repressor
Size: 3 genes in 2 operons
Method: comparative genomics reconstruction; positions are relative to the first gene's start codon

Regulated operons:
- rpoH. Site: CTAGCACTCTCAATATTCGAGTGCTAA at -58 (score 6.8). Genes: rpoH (CV4206): Heat shock response RNA polymerase sigma factor RpoH (Sigma 32).
- groS-groL. Site: TTAGCACTCGCAATGGTCGAGTGCTAA at -94 (score 7.3). Genes: groS (CV4015): Heat shock protein 60 family co-chaperone GroES; groL (CV4014): Heat shock protein 60 family chaperone GroEL.
